PTBP1: innate immunity interactions
Curated in InnateDB. Organism: Homo sapiens.

- APP physically associates with PTBP1 (physical association). protein array, PMID 21832049
- BMI1 physically associates with PTBP1 (physical association). coimmunoprecipitation, epithelial cell, prostate gland, PMID 24457600
- EEB physically associates with PTBP1 (physical association). anti bait coimmunoprecipitation, epithelial cell, prostate gland, PMID 24457600
- RNF2 (RING1B) physically associates with PTBP1 (physical association). anti bait coimmunoprecipitation, epithelial cell, prostate gland, PMID 24457600